Pathway figure: A pro-inflammatory signalome is constitutively activated by C33Y mutant TNF receptor 1 in TNF receptor-associated periodic syndrome (TRAPS).
Paper: A pro-inflammatory signalome is constitutively activated by C33Y mutant TNF receptor 1 in TNF receptor-associated periodic syndrome (TRAPS). Ola H Negm, et al. Eur J Immunol. 2014 Jul;44(7):2096-2110. PMC4285816, Figure 6
Automatic matches of the figure's words to Homo sapiens gene names (unchecked): TRAF2, NEB, STAT3, JUN, ATF1

Caption: Diagrammatic representation of key alterations in signaling molecule expression and phosphorylation states as determined by examination of both SK-Hep-1 cell line models and TRAPS patient PBMCs expressing the C33Y TNFR1 variant, compared with cells expressing the WT TNFR1, or normal control sample PBMCs. The diagram does not show every target examined during this research project, but only indicates known signaling pathway interactions between different molecules. Dashed lines represent interactions involving more than one intermediate. Thick lines indicate where there is likely to be increased interaction and activation of downstream molecules or events. Signaling intermediates highlighted in green are those that are significantly upregulated in C33Y TRAPS patients’ PBMCs compared with those of healthy control individuals. The signaling intermediates highlighted in blue show no significant difference in levels between patient and control PBMCs.
